Organism: Escherichia coli (strain ATCC 8739 / DSM 1576 / NBRC 3972 / NCIMB 8545 / WDCM 00012 / Crooks)

Sub-pathway: heme O from protoheme
Step 1 of 1: Protoheme IX farnesyltransferase, gene cyoE (EcolC_3205), UniProt B1J021, EC 2.5.1.141
  heme b + (2E,6E)-farnesyl diphosphate + H2O = Fe(II)-heme o + diphosphate [RHEA:28070]
  Location: Cell inner membrane; Multi-pass membrane protein
  Function: Converts heme B (protoheme IX) to heme O by substitution of the vinyl group on carbon 2 of heme B porphyrin ring with a hydroxyethyl farnesyl side group.
  Evidence for the pathway: by sequence model

Pathway: heme O biosynthesis (porphyrin-containing compound metabolism) in Escherichia coli (strain ATCC 8739 / DSM 1576 / NBRC 3972 / NCIMB 8545 / WDCM 00012 / Crooks).
